Organism: Rhizobiales
Source: RegPrecise 3
Regulator type: Transcription factor
Regulation mode: repressor
Genomes: Mesorhizobium loti MAFF303099 (18 genes); Rhizobium sp. NGR234 (19 genes); Brucella melitensis 16M (20 genes); Agrobacterium tumefaciens str. C58 (Cereon) (18 genes); Rhizobium leguminosarum bv. viciae 3841 (22 genes); Mesorhizobium sp. BNC1 (11 genes); Sinorhizobium meliloti 1021 (19 genes); Bartonella quintana str. Toulouse (5 genes); Rhizobium etli CFN 42 (17 genes)
Most common sites: TCTTACGTTTACGTAAGA, GTTTACGCAAACGTCAAA, TTTGACGTTTACGCAAAC, ATTGACGTTTACGTAAAA, ATTGACGTTTACGCAAAC, ATTGACTTTTACGTAAAT

Regulated gene orthologs, most conserved first:
- mdh (Malate dehydrogenase (EC 1.1.1.37)): 9 of 9 genomes (mll4308, NGR_c31300, BMEI0137, Atu2639, RL4439, Meso_3395, SMc02479, BQ13450, RHE_CH03891)
- sucC (Succinyl-CoA ligase [ADP-forming] beta chain (EC 6.2.1.5)): 9 of 9 genomes (mll4306, NGR_c31290, BMEI0138, Atu2638, RL4438, Meso_3396, SMc02480, BQ13440, RHE_CH03890)
- sucD (Succinyl-CoA ligase [ADP-forming] alpha chain (EC 6.2.1.5)): 9 of 9 genomes (mll4303, NGR_c31280, BMEI0139, Atu2637, RL4436, Meso_3397, SMc02481, BQ13430, RHE_CH03889)
- sucA (2-oxoglutarate dehydrogenase E1 component (EC 1.2.4.2)): 9 of 9 genomes (mll4301, NGR_c31270, BMEI0140, Atu2636, RL4435, Meso_3398, SMc02482, BQ13420, RHE_CH03888)
- acdH2 (Acyl-CoA dehydrogenase (EC 1.3.99.3)): 8 of 9 genomes (mlr7452, NGR_c04900, BMEI1521, Atu0732, RL0965, Meso_0723, SMc00977, RHE_CH00905)
- sucB (Dihydrolipoamide succinyltransferase component (E2) of 2-oxoglutarate dehydrogenase complex (EC 2.3.1.61)): 8 of 9 genomes (mll4300, NGR_c31260, BMEI0141, Atu2635, RL4433, Meso_3399, SMc02483, BQ13410)
- acdH (Acyl-CoA dehydrogenase (EC 1.3.99.3)): 8 of 9 genomes (mlr5624, NGR_c01690, BMEII0495, Atu0501, RL0591, Meso_0023, SMc02229, RHE_CH00557)
- acdA (3-ketoacyl-CoA thiolase (EC 2.3.1.16) @ Acetyl-CoA acetyltransferase (EC 2.3.1.9)): 8 of 9 genomes (mlr5628, NGR_c01680, BMEII0496, Atu0502, RL0592, Meso_0022, SMc02228, RHE_CH00558)
- acdB (Enoyl-CoA hydratase [isoleucine degradation] (EC 4.2.1.17) / 3-hydroxyacyl-CoA dehydrogenase (EC 1.1.1.35) / 3-hydroxybutyryl-CoA epimerase (EC 5.1.2.3)): 8 of 9 genomes (mlr5629, NGR_c01670, BMEII0497, Atu0503, RL0594, Meso_0021, SMc02227, RHE_CH00559)
- liuR1 (Predicted transcriptional regulator LiuR of leucine degradation pathway, MerR family): 8 of 9 genomes (mll1317, NGR_c12400, BMEI0808, Atu1546, RL2550, Meso_1259, SMc01260, RHE_CH02217)
- echH (Enoyl-CoA hydratase (EC 4.2.1.17)): 7 of 9 genomes (mlr7453, NGR_c04910, BMEI1522, Atu0733, RL0966, SMc00976, RHE_CH00906)
- PF09917 (Protein of unknown function, PF09917): 6 of 9 genomes (mll7718, NGR_c08080, BMEI1315, Atu1009, RL1479, SMc02391)
- PF03060 (Dioxygenases related to 2-nitropropane dioxygenase): 6 of 9 genomes (NGR_c01400, BMEII0460, Atu0415, RL0537, SMc02150, RHE_CH00505)
- etfB (Electron transfer flavoprotein, beta subunit): 6 of 9 genomes (NGR_c26900, BMEI0096, Atu3595, RL4319, SMc00729, RHE_CH03792)
- etfA (Electron transfer flavoprotein, alpha subunit): 6 of 9 genomes (NGR_c26910, BMEI0097, Atu3596, RL4320, SMc00728, RHE_CH03793)
- hbdA (3-hydroxybutyryl-CoA dehydrogenase (EC 1.1.1.157)): 6 of 9 genomes (NGR_c26920, BMEI0099, Atu3597, RL4321, SMc00727, RHE_CH03794)
- etfD (Electron transfer flavoprotein-ubiquinone oxidoreductase (EC 1.5.5.1)): 6 of 9 genomes (NGR_c07940, BMEI1320, Atu0994, RL1457, SMc02377, RHE_CH01308)
- SMc00041 (hypothetical protein): 5 of 9 genomes (NGR_c07190, BMEI1371, RL1312, SMc00041, RHE_CH01182)
- fadD (Long-chain-fatty-acid--CoA ligase (EC 6.2.1.3)): 5 of 9 genomes (NGR_c01180, Atu0405, RL0505, SMc02162, RHE_CH00478)
- liuR2 (Predicted transcriptional regulator LiuR of leucine degradation pathway, MerR family): 1 of 9 genomes (mlr5623)
- acdL (Butyryl-CoA dehydrogenase (EC 1.3.99.2)): 1 of 9 genomes (mlr5626)

Regulog: LiuR - Rhizobiales
Biological process: Branched-chain amino acid degradation
Regulator family: MerR
